Lipoprotein biosynthesis (signal peptide cleavage) in Bacillus anthracis (strain A0248)

Class: Protein modification

Member: Lipoprotein signal peptidase, gene lspA (BAA_4058), UniProt C3P663, EC 3.4.23.36
  Release of signal peptides from bacterial membrane prolipoproteins. Hydrolyzes -Xaa-Yaa-Zaa-|-(S,diacylglyceryl)Cys-, in which Xaa is hydrophobic (preferably Leu), and Yaa (Ala or Ser) and Zaa (Gly or Ala) have small, neutral side chains.
  Location: Cell membrane; Multi-pass membrane protein
  Function: This protein specifically catalyzes the removal of signal peptides from prolipoproteins.
  Evidence for the pathway: by sequence model
